PIGF
Organism: Homo sapiens
Protein name: GPI ethanolamine phosphate transferase, stabilizing subunit

Receptors in cell-cell communication lists:
1. FLT1 (Vascular endothelial growth factor receptor 1): listed by CellTalkDB, EMBRACE (via LIANA), LIANA consensus, LRdb, OmniPath ligrecextra, Ramilowski 2015, iTALK; literature supported; PMID 7929268, 22177802